MNXR109016: 1-(4-amino-2-methylpyrimid-5-ylmethyl)-3-(beta-hydroxyethyl)-2-methylpyridinium-bromide aminohydrolase

Reaction: H(+) + 1-(4-amino-2-methylpyrimidin-5-ylmethyl)-3-(2-hydroxyethyl)-2-methylpyridinium bromide + H2O = NH4(+) + 1-(4-hydroxy-2-methylpyrimidin-5-ylmethyl)-3-(2-hydroxyethyl)-2-methylpyridinium bromide
Mass and charge balanced.
Compounds:
- H(+) (MNXM1; mnx:PROTON), H, charge 1, SMILES [H+]
- 1-(4-amino-2-methylpyrimidin-5-ylmethyl)-3-(2-hydroxyethyl)-2-methylpyridinium bromide (MNXM4224; chebi:15797), C14H19BrN4O, charge 0, SMILES CC1=NC=C(C[N+]2=CC=CC(CCO)=C2C)C(N)=N1.[Br-]
- H2O (WATER; mnx:WATER), H2O, charge 0, SMILES [H]O[H]
- NH4(+) (MNXM729302; chebi:28938), H4N, charge 1, SMILES [H][N+]([H])([H])[H]
- 1-(4-hydroxy-2-methylpyrimidin-5-ylmethyl)-3-(2-hydroxyethyl)-2-methylpyridinium bromide (MNXM97121; chebi:16986), C14H18BrN3O2, charge 0, SMILES CC1=NC=C(C[N+]2=CC=CC(CCO)=C2C)C(O)=N1.[Br-]
EC numbers: 3.5.4.20 (pyrithiamine deaminase)

The same reaction in each source database:
- KEGG R04641 (1-(4-amino-2-methylpyrimid-5-ylmethyl)-3-(beta-hydroxyethyl)-2-methylpyridinium-bromide aminohydrolase): 1-(4-Amino-2-methylpyrimid-5-ylmethyl)-3-(beta-hydroxyethyl)-2-methylpyridinium bromide + H2O <=> 1-(4-Hydroxy-2-methylpyrimid-5-ylmethyl)-3-(beta-hydroxyethyl)-2-methylpyridinium bromide + Ammonia
- ModelSEED rxn03176 (1-(4-Amino-2-methylpyrimid-5-ylmethyl)-3-(beta-hydroxyethyl)-2-methylpyridinium-bromide aminohydrolase; 1-(4-Amino-2-methylpyrimid-5-ylmethyl)-3-(beta-hydroxyethyl)-2-; 1-(4-amino-2-methylpyrimid-5-ylmethyl)-3-(beta-hydroxyethyl)-2-methylpyridinium-bromide aminohydrolase; R04641; methylpyridinium-bromide aminohydrolase; pyrithiamine deaminase): H2O + H+ + 1-(4-Amino-2-methylpyrimid-5-ylmethyl)-3-(beta-hydroxyethyl)-2- methylpyridinium bromide = NH3 + 1-(4-Hydroxy-2-methylpyrimid-5-ylmethyl)-3-(beta-hydroxyethyl)-2- methylpyridinium bromide
